# ERdj3-BiP complex

Organism: Mus musculus
Source: CORUM
Purification: anti tag coimmunoprecipitation
Reference: PMID 15525676

ERdj3, a stress-inducible endoplasmic reticulum DnaJ homologue, serves as a cofactor for interactions of the chaperone BiP with unfolded substrates.

Subunits (2):
- Dnajb11 (DnaJ heat shock protein family (Hsp40) member B11): DnaJ homolog subfamily B member 11
- Hspa5 (heat shock protein family A (Hsp70) member 5): 78 kDa glucose-regulated protein 

Functions: protein stabilization; protein folding; endoplasmic reticulum unfolded protein response; endoplasmic reticulum
